A human signalling or metabolic network element (an asterisk marks a variant)

Definition
EBNA1 -| USP7 -> TP53 => (CDKN1A,GADD45,BAX,BAK1,DDB2,POLK)

Steps
1. EBNA1 inhibits USP7.
2. USP7 activates TP53.
3. TP53 induces expression of (CDKN1A,GADD45,BAX,BAK1,DDB2,POLK) (CDKN1A, GADD45A, GADD45B, GADD45G, BAX, BAK1, DDB2, POLK).

Perturbants
- K19461 (EBNA1)  EBNA1; EBV nuclear antigen 1

Genes
- USP7; ubiquitin specific peptidase 7 (GeneID 7874)
- TP53; tumor protein p53 (GeneID 7157)
- CDKN1A; cyclin dependent kinase inhibitor 1A (GeneID 1026)
- GADD45A; growth arrest and DNA damage inducible alpha (GeneID 1647)
- GADD45B; growth arrest and DNA damage inducible beta (GeneID 4616)
- GADD45G; growth arrest and DNA damage inducible gamma (GeneID 10912)
- BAX; BCL2 associated X, apoptosis regulator (GeneID 581)
- BAK1; BCL2 antagonist/killer 1 (GeneID 578)
- DDB2; damage specific DNA binding protein 2 (GeneID 1643)
- POLK; DNA polymerase kappa (GeneID 51426)

This network is EBV EBNA1 to p53-mediated transcription.
KEGG network element N00223, Homo sapiens
Type: Pathogen

Network maps
- Epstein-Barr virus (EBV) (nt06165)

Pathways
- Epstein-Barr virus infection (hsa05169)

Diseases
- Burkitt lymphoma (H00008)
- Hodgkin lymphoma (H00007)
- Nasopharyngeal cancer (H00054)

References
- Saha A and Robertson ES. Epstein-Barr virus-associated B-cell lymphomas: pathogenesis and clinical outcomes. Clin Cancer Res 17:3056-63 (2011) doi:10.1158/1078-0432.CCR-10-2578
- Holowaty MN et al. Protein interaction domains of the ubiquitin-specific protease, USP7/HAUSP. J Biol Chem 278:47753-61 (2003) doi:10.1074/jbc.M307200200
- Kang H et al. Emerging biomarkers in head and neck cancer in the era of genomics. Nat Rev Clin Oncol 12:11-26 (2015) doi:10.1038/nrclinonc.2014.192
- Tornesello ML et al. Human Oncoviruses and p53 Tumor Suppressor Pathway Deregulation at the Origin of Human Cancers. Cancers (Basel) 10:213 (2018) doi:10.3390/cancers10070213
- Yi F et al. Epstein-Barr virus nuclear antigen 3C targets p53 and modulates its transcriptional and apoptotic activities. Virology 388:236-47 (2009) doi:10.1016/j.virol.2009.03.027
